Tnfaip3: innate immunity interactions
Curated in InnateDB. Organism: Mus musculus.

Cebpb physically associates with Tnfaip3 promoter (physical association; Tnfaip3 DNA). chromatin immunoprecipitation assay, macrophage, ascites, PMID 24023826
Rela physically associates with Tnfaip3 promoter (physical association; Tnfaip3 DNA). chromatin immunoprecipitation assay, macrophage, ascites, PMID 24023826